Caption: . The proposed reaction pathway.
Paper: Synthesis of ethanol from aryl methyl ether/lignin, CO2 and H2 †Electronic supplementary information (ESI) available. See DOI: 10.1039/c9sc03386f . Jingjing Zhang, et al. Chem Sci. 2019 Dec 7;10(45):10640-10646. PMC7020791, Fig. 4
Pathway figure: Synthesis of ethanol from aryl methyl ether/lignin, CO2 and H2 †Electronic supplementary information (ESI) available. See DOI: 10.1039/c9sc03386f
